Cadherin-4 (gene CDH4, UniProt P55283, HMDBP07520, locus 20q13.3); also called R-CAD, R-cadherin, Retinal cadherin

Organism: Homo sapiens
Location: Cell membrane; Single-pass type I membrane protein
General function: Involved in calcium ion binding
Specific function: Cadherins are calcium dependent cell adhesion proteins. They preferentially interact with themselves in a homophilic manner in connecting cells; cadherins may thus contribute to the sorting of heterogeneous cell types. May play an important role in retinal development
Domains: Cadherin (PF00028), Cadherin_C (PF01049), Cadherin_pro (PF08758)

Associated metabolites:
Calcium

Gene Ontology:
Component: cell part; membrane; membrane part; intrinsic to membrane; integral to membrane; plasma membrane
Function: ion binding; cation binding; metal ion binding; binding; calcium ion binding
Process: cellular process; cell adhesion; cell-cell adhesion; homophilic cell adhesion

References:
PMID 15489334, PMID 11780052, PMID 7982033, PMID 2059658